RHEA:72867: 3',3',3'-cAAG + H2O = A[3'-5']pG[3'-5']pAp[3'] + H(+)

Participants:
- 3',3',3'-cAAG [cyclic AMP-AMP-GMP(3−)]: CHEBI:143810; formula C30H33N15O19P3, charge -3; SMILES Nc1nc2c(ncn2[C@@H]2O[C@@H]3COP(=O)([O-])O[C@H]4[C@@H](O)[C@H](n5cnc6c(N)ncnc65)O[C@@H]4COP(=O)([O-])O[C@H]4[C@@H](O)[C@H](n5cnc6c(N)ncnc65)O[C@@H]4COP(=O)([O-])O[C@H]3[C@H]2O)c(=O)[nH]1
- H2O [water]: CHEBI:15377; formula H2O, charge 0; SMILES O
- A[3'-5']pG[3'-5']pAp[3'] [A[3'-5']pG[3'-5']pAp[3'](4−)]: CHEBI:192533; formula C30H34N15O20P3, charge -4; SMILES Nc1nc2c(ncn2[C@@H]2O[C@H](COP(=O)([O-])O[C@H]3[C@@H](O)[C@H](n4cnc5c(N)ncnc54)O[C@@H]3CO)[C@@H](OP(=O)([O-])OC[C@H]3O[C@@H](n4cnc5c(N)ncnc54)[C@H](O)[C@@H]3OP(=O)([O-])[O-])[C@H]2O)c(=O)[nH]1
- H(+) [hydron]: CHEBI:15378; formula H, charge 1; SMILES [H+]
Reaction SMILES (left to right): NC1=NC2=C(N=CN2[C@@H]2O[C@@H]3COP(=O)([O-])O[C@H]4[C@@H](O)[C@H](N5C=NC6=C5N=CN=C6N)O[C@@H]4COP(=O)([O-])O[C@H]4[C@@H](O)[C@H](N5C=NC6=C5N=CN=C6N)O[C@@H]4COP(=O)([O-])O[C@H]3[C@H]2O)C(=O)N1.[H]O[H]>>NC1=NC2=C(N=CN2[C@@H]2O[C@H](COP(=O)([O-])O[C@H]3[C@@H](O)[C@H](N4C=NC5=C4N=CN=C5N)O[C@@H]3CO)[C@@H](OP(=O)([O-])OC[C@H]3O[C@@H](N4C=NC5=C4N=CN=C5N)[C@H](O)[C@@H]3OP(=O)([O-])[O-])[C@H]2O)C(=O)N1.[H+]
Status: approved, chemically balanced.

Enzymes curated in Swiss-Prot (10 proteins, 10 organisms):
- Acinetobacter phage Ac42 (Acinetobacter phage 42): 57B, Anti-CBASS protein Acb1 (E5EYS5; physiological direction left-to-right; experimental; PMID:35395152)
- Caulobacter sp. (strain RHG1): Anti-CBASS protein Acb1 (P0DTK9; physiological direction left-to-right; experimental; PMID:35395152)
- Enterobacteria phage T4 (Bacteriophage T4): 57B, Anti-CBASS protein Acb1 (P04533; physiological direction left-to-right; experimental; PMID:35395152)
- Erwinia phage FBB1: Anti-CBASS protein Acb1 (A0A868BQY3; physiological direction left-to-right; experimental; PMID:35395152)
- Escherichia phage RB16: 57B, Anti-CBASS protein Acb1 (D9ICP2; physiological direction left-to-right; experimental; PMID:35395152)
- Salmonella phage S16 (Salmonella phage vB_SenM-S16): Anti-CBASS protein Acb1 (M1EAP5; physiological direction left-to-right; experimental; PMID:35395152)
- Shigella phage SP18: gp57B, Anti-CBASS protein Acb1 (E3SEW0; physiological direction left-to-right; experimental; PMID:35395152)
- Sphingomonas paeninsulae: D3Y57_19160, Anti-CBASS protein Acb1 (A0A494TJG7; physiological direction left-to-right; experimental; PMID:35395152)
- Vibrio phage KVP40 (isolate Vibrio parahaemolyticus/Japan/Matsuzaki/1991) (KVP40) (Bacteriophage KVP40): 57B, Anti-CBASS protein Acb1 (Q6WHI1; physiological direction left-to-right; experimental; PMID:35395152)
- Yersinia phage phiR1-RT: g142, Anti-CBASS protein Acb1 (I7K316; physiological direction left-to-right; experimental; PMID:35395152)

Literature: PMID:35395152
